keratinocyte differentiation

Organism: Homo sapiens
Source: BioCarta (as imported by the Pathway Interaction Database) keratinocytepathway

Outcomes:
- protein ubiquitination: activators (+): IKKs {active}
- keratinocyte differentiation: activators (+): SP1/c-FOS/c-JUN/ETS/c/EBP-alpha {active}
- apoptosis: negative regulators: BCL-2 (BCL2) {active}

Steps (the source gives no order; links and order are inferred where one step's product is used by another):

Step 1. Complex assembly
Equation: EGF [extracellular region] + ERBB1 (EGFR) => EGF/EGF-R
Where:
  EGF/EGF-R = complex of EGF, ERBB1 (EGFR)
Leads to: step 2

Step 2.
Equation: SHC/GRB2/SOS-1 => SHC/GRB2/SOS-1 {active}
Catalyst: EGF/EGF-R
Where:
  SHC/GRB2/SOS-1 = complex of GRB2, SHC (SHC1), Sos1
  SHC/GRB2/SOS-1 {active} = complex of GRB2, SHC (SHC1), Sos1
Leads to: step 3

Step 3.
Equation: RAS (HRAS) + gtp => RAS (HRAS) {active} + guanosine diphosphate
Catalyst: SHC/GRB2/SOS-1 {active}
Leads to: step 15, step 10

Step 4. Transport
Equation: calcium [extracellular region] => calcium [cytoplasm]
Leads to: step 6, step 8, step 17

Step 5. Transport
Equation: calcium => calcium [cytoplasm]
Catalyst: t-pa (PLAT) [extracellular region]
Leads to: step 6, step 8, step 17

Step 6.
Equation: nPKC => nPKC {active}
Catalyst: calcium [cytoplasm]
Where:
  nPKC = any of PKC-eta (PRKCH), PKC-epsilon (PRKCE), PKC-theta (PRKCQ), PKC-delta (PRKCD)
  nPKC {active} = any of PKC-eta (PRKCH), PKC-epsilon (PRKCE), PKC-theta (PRKCQ), PKC-delta (PRKCD)
Leads to: step 7, step 27

Step 7.
Equation: RAS (HRAS) + gtp => RAS (HRAS) {active} + guanosine diphosphate
Catalyst: nPKC {active}
Leads to: step 15, step 10

Step 8.
Equation: cPKC => cPKC {active}
Catalyst: calcium [cytoplasm]
Where:
  cPKC = any of PKC-alpha (PRKCA), PKC-beta (PRKCB), PKC-gamma (PRKCG)
  cPKC {active} = any of PKC-alpha (PRKCA), PKC-beta (PRKCB), PKC-gamma (PRKCG)
Leads to: step 9

Step 9.
Equation: RAS (HRAS) + gtp => RAS (HRAS) {active} + guanosine diphosphate
Catalyst: cPKC {active}
Leads to: step 15, step 10

Step 10.
Equation: MEKK1 (MAP3K1) => MEKK1 (MAP3K1) {active}
Catalyst: RAS (HRAS) {active}
Leads to: step 24, step 11, step 14, protein ubiquitination

Step 11.
Equation: MKK7 (MAP2K7) => MKK7 (MAP2K7) {active}
Catalyst: MEKK1 (MAP3K1) {active}
Leads to: step 13, step 12

Step 12.
Equation: MKK7 (MAP2K7) {active} => MKK7 (MAP2K7)
Catalyst: PP2A (PPP2R5D) {active}
Leads to: step 11

Step 13.
Equation: JNK (MAPK8) => JNK (MAPK8) {active}
Catalyst: MKK7 (MAP2K7) {active}
Leads to: step 27, step 28

Step 14.
Equation: MEK6 (MAP2K6) + MEK3 (MAP2K3) => MEK3 (MAP2K3) {active} + MEK6 (MAP2K6) {active}
Catalyst: MEKK1 (MAP3K1) {active}
Leads to: step 30

Step 15.
Equation: RAF1 => RAF1 {active}
Catalyst: RAS (HRAS) {active}
Leads to: step 16

Step 16.
Equation: MEK2 (MAP2K2) + MEK1 (MAP2K1) => MEK1 (MAP2K1) {active} + MEK2 (MAP2K2) {active}
Catalyst: RAF1 {active}
Leads to: step 27

Step 17.
Equation: HOXA7 {active} => HOXA7
Location: nucleus
Catalyst: calcium [cytoplasm]

Step 18. Complex assembly
Equation: FAS L (FASLG) [extracellular region] + FAS/DAXX => FAS L/FAS/DAXX
Where:
  FAS/DAXX = complex of DAXX, FAS
  FAS L/FAS/DAXX = complex of DAXX, FAS L (FASLG), FAS
Leads to: step 19

Step 19. Complex assembly
Equation: ASK1 (MAP3K5) + FAS L/FAS/DAXX => FAS L/FAS/DAXX/ASK1
Where:
  FAS L/FAS/DAXX/ASK1 = complex of ASK1 (MAP3K5), DAXX, FAS L (FASLG), FAS
Leads to: step 25, step 20

Step 20.
Equation: MEK6 (MAP2K6) + MEK3 (MAP2K3) => MEK3 (MAP2K3) {active} + MEK6 (MAP2K6) {active}
Catalyst: FAS L/FAS/DAXX/ASK1
Leads to: step 30

Step 21. Complex assembly
Equation: TNF R [extracellular region] + TNF R/TRAF2/ASK1/RIP => TNF/TNF R/TRAF2/ASK1/RIP
Where:
  TNF R = any of TNF receptor superfamily member 1A (TNFRSF1A)
  TNF R/TRAF2/ASK1/RIP = complex of TNF R, ASK1 (MAP3K5), RIP (RIPK1), TRAF2
  TNF/TNF R/TRAF2/ASK1/RIP = complex of TNF R, ASK1 (MAP3K5), TNF-alpha, RIP (RIPK1), TRAF2
Leads to: step 34, step 22, step 29

Step 22.
Equation: MKK4 (MAP2K4) => MKK4 (MAP2K4) {active}
Catalyst: TNF/TNF R/TRAF2/ASK1/RIP
Leads to: step 26, step 23

Step 23.
Equation: MKK4 (MAP2K4) {active} => MKK4 (MAP2K4)
Catalyst: PP2A (PPP2R5D) {active}
Leads to: step 24, step 25, step 22

Step 24.
Equation: MKK4 (MAP2K4) => MKK4 (MAP2K4) {active}
Catalyst: MEKK1 (MAP3K1) {active}
Leads to: step 26, step 23

Step 25.
Equation: MKK4 (MAP2K4) => MKK4 (MAP2K4) {active}
Catalyst: FAS L/FAS/DAXX/ASK1
Leads to: step 26, step 23

Step 26.
Equation: JNK (MAPK8) => JNK (MAPK8) {active}
Catalyst: MKK4 (MAP2K4) {active}
Leads to: step 27, step 28

Step 27.
Equation: ERK1 (MAPK3) + ERK2 (MAPK1) => ERK1 (MAPK3) {active} [cytoplasm] + ERK2 (MAPK1) {active} [cytoplasm]
Catalyst: MEK1 (MAP2K1) {active} | MEK2 (MAP2K2) {active}
Negative regulators: nPKC {active} | JNK (MAPK8) {active}
Leads to: step 28

Step 28.
Equation: BCL-2 (BCL2) {active} => BCL-2 (BCL2)
Catalyst: JNK (MAPK8) {active}
Negative regulators: ERK1 (MAPK3) {active} [cytoplasm] | ERK2 (MAPK1) {active} [cytoplasm]
Leads to: apoptosis

Step 29.
Equation: MEK6 (MAP2K6) + MEK3 (MAP2K3) => MEK3 (MAP2K3) {active} + MEK6 (MAP2K6) {active}
Catalyst: TNF/TNF R/TRAF2/ASK1/RIP
Leads to: step 30

Step 30.
Equation: MAPK13 + p38 (MAPK14) => p38 (MAPK14) {active} + MAPK13 {active}
Catalyst: MEK6 (MAP2K6) {active} | MEK3 (MAP2K3) {active}
Leads to: step 31, step 32

Step 31.
Equation: c/EBP-alpha (CEBPA) => c/EBP-alpha (CEBPA) {active}
Location: nucleus
Catalyst: MAPK13 {active}
Leads to: step 33

Step 32.
Equation: SP1 + ETS + AP-1 => AP-1 {active} + ETS {active} + SP1 {active}
Location: nucleus
Catalyst: p38 (MAPK14) {active}
Where:
  ETS = any of ETS-2 (ETS2), ETS-1 (ETS1)
  AP-1 = complex of c-JUN, c-FOS
  AP-1 {active} = complex of c-FOS, c-JUN
  ETS {active} = any of ETS-2 (ETS2), ETS-1 (ETS1)
Leads to: step 33, apoptosis

Step 33. Complex assembly
Equation: AP-1 {active} + c/EBP-alpha (CEBPA) {active} + ETS {active} + SP1 {active} => SP1/c-FOS/c-JUN/ETS/c/EBP-alpha {active}
Location: nucleus
Negative regulators: HOXA7 {active}
Where:
  SP1/c-FOS/c-JUN/ETS/c/EBP-alpha {active} = complex of c-JUN, ETS, SP1, c/EBP-alpha (CEBPA), c-FOS
Leads to: keratinocyte differentiation

Step 34.
Equation: NIK (MAP4K4) => NIK (MAP4K4) {active}
Catalyst: TNF/TNF R/TRAF2/ASK1/RIP
Leads to: step 35

Step 35.
Equation: IKKs => IKKs {active}
Catalyst: NIK (MAP4K4) {active}
Where:
  IKKs = any of IKK-beta (IKBKB), IKK-alpha (CHUK), IKK3 (IKBKG)
  IKKs {active} = any of IKK-beta (IKBKB), IKK-alpha (CHUK), IKK3 (IKBKG)
Leads to: protein ubiquitination

Step 36. Transport
Equation: NF-kappa-B {form 2} [cytoplasm] => NF-kappa-B {form 2} [nucleus]
Where:
  NF-kappa-B {form 2} = complex of p50, RELA
Leads to: step 37, step 38, step 39, step 40, apoptosis

Step 37. Gene expression
Product: TRAF1
Activators (+): NF-kappa-B {form 2} [nucleus]

Step 38. Gene expression
Product: cIAP (BIRC3)
Activators (+): NF-kappa-B {form 2} [nucleus]

Step 39. Gene expression
Product: TRAF2
Activators (+): NF-kappa-B {form 2} [nucleus]

Step 40. Gene expression
Product: cIAP1 (BIRC2)
Activators (+): NF-kappa-B {form 2} [nucleus]

Participating genes (52): BCL2, BIRC2, BIRC3, CEBPA, CHUK, DAXX, EGF, EGFR, ETS1, ETS2, FAS, FASLG, FOS, GRB2, HOXA7, HRAS, IKBKB, IKBKG, JUN, MAP2K1, MAP2K2, MAP2K3, MAP2K4, MAP2K6, MAP2K7, MAP3K1, MAP3K5, MAP4K4, MAPK1, MAPK13, MAPK14, MAPK3, MAPK8, PLAT, PPP2R5D, PRKCA, PRKCB, PRKCD, PRKCE, PRKCG, PRKCH, PRKCQ, RAF1, RELA, RIPK1, SHC1, SOS1, SP1, TNF, TNFRSF1A, TRAF1, TRAF2